Curated chemical-gene interactions, Comparative Toxicogenomics Database
Organism: organism not stated

The compound results in decreased activity of protein:
- ACHE (PMID 14739537)
- TRPM3 (PMID 25361167)

The compound results in decreased susceptibility to protein:
- IL6 (PMID 23782265)

The compound results in increased expression of protein:
- SOCS3 (PMID 23782265)

Interactions in context:
- the compound inhibits the reaction [Tetrachlorodibenzodioxin results in increased activity of AHR protein] (PMID 14646185)
- the compound inhibits the reaction [IL6 protein promotes the reaction [STAT3 protein results in increased expression of CCL2]] (PMID 23782265)
- the compound inhibits the reaction [IL6 protein results in increased phosphorylation of and results in increased activity of STAT3 protein] (PMID 23782265)
- the compound inhibits the reaction [SLCO2B1 protein results in increased uptake of estrone sulfate] (PMID 23794501)

Compound: naringenin (MeSH C005273)
